Biosynthesis of rhamnosyl nosiheptide (named NOS-R) in Streptomyces sp. 147326

Organism: Streptomyces sp. 147326 (NCBI taxon 3074379)
Biosynthetic class: ribosomal, RiPP (RiPP type Thiopeptide)
Locus: OR542859.1. Evidence linking the locus to the compound: Heterologous expression [doi:10.1111/1751-7915.14412]; Enzymatic assays [doi:10.1111/1751-7915.14412]; Knock-out studies [doi:10.1111/1751-7915.14412]
Annotation: completeness partial, quality low, entry retired (validation failed).

Compounds
rhamnosyl nosiheptide (named NOS-R): C57H53N13O16S6, 1367.2050 Da; SMILES OC(CC1NC(C2=CSC3=N2)=O)C(OCC4=C5C(NC(C(SCC(C6=NC(C(C(C7=NC(C(NC(C(NC3=CC)=O)C(C)O)=O)=CS7)=C8)=NC(C9=NC(C(NC(C(N)=O)=C)=O)=CS9)=C8OC%10[C@H](O)[C@H](O)[C@@H](O)[C@H](C)O%10)=CS6)NC(C%11=CSC1=N%11)=O)=O)=C5C)=CC=C4)=O; bioactivity: antibacterial at 0.0078 µg/mL; structure evidence: Mass spectrometry [doi:10.1111/1751-7915.14412]

Annotated genes
SrGT822: rhamnosyltransferase

References: doi:10.1111/1751-7915.14412